OPTN: pathway-derived functional interactions
Reactome functional interaction network. Organism: Homo sapiens.

OPTN acts on [activation] PPP1CB, PPP1R12A, PPP1R12B.
OPTN acts on and is acted on by [activation, catalysis] PLK1.
OPTN inhibits (-) [inhibition] CHUK, FADD, IKBKB, IKBKG.
OPTN inhibits (-) and is acted on by [activation, inhibition, same complex, shared input] RIPK1, TRADD, TRAF2.
OPTN is acted on by [activation, same complex, shared input] BIRC2, BIRC3, RBCK1, RNF31, SHARPIN, TNF, TNFRSF1A.
OPTN is acted on by [expression control] IRF4, NFKB1, SPI1.
OPTN is functionally linked, without direction, to [same complex, same reaction, shared input] CASP8, CD14, CYLD, LY96, TANK, TBK1, TICAM1, TICAM2, TLR3, TLR4, TRAF3.
OPTN is functionally linked, without direction, to [same complex, shared input] ATG9A, MAP1LC3B, MFN1, MFN2, MTERF3, SPATA2, TBC1D17, TOMM20, VDAC1, VDAC2, VDAC3.
OPTN is functionally linked, without direction, to [same complex] RAB8A, RAB8B.
OPTN is functionally linked, without direction, to [same reaction] RACK1, TNFAIP3.